GR 218231
Homo sapiens, Comparative Toxicogenomics Database, MeSH C408390

Interactions in context:
- GR 218231 binds to and results in decreased activity of DRD2 protein (PMID 10728880)
- GR 218231 binds to and results in decreased activity of DRD3 protein (PMID 10728880)
